MNXR178074: alpha-1,4-glucan-protein synthase (UDP-forming)

Reaction: UDP + CPD-8540 = UDP-alpha-D-glucose + Protein
Not balanced or not checked.
Compounds:
- UDP (MNXM1102128; chebi:58223), C9H11N2O12P2, charge -3, SMILES O=C1C=CN([C@@H]2O[C@H](COP(=O)([O-])OP(=O)([O-])[O-])[C@@H](O)[C@H]2O)C(=O)N1
- CPD-8540 (MNXM507065; seedM:cpd25341), C6H11O6*, charge 0, SMILES [*]O[C@H]1O[C@H](CO)[C@@H](O)[C@H](O)[C@H]1O
- UDP-alpha-D-glucose (MNXM1364019; chebi:58885), C15H22N2O17P2, charge -2, SMILES O=C1C=CN([C@@H]2O[C@H](COP(=O)([O-])OP(=O)([O-])O[C@H]3O[C@H](CO)[C@@H](O)[C@H](O)[C@H]3O)[C@@H](O)[C@H]2O)C(=O)N1
- Protein (MNXM733324; seedM:cpd11463)
EC numbers: 2.4.1.112 (Transferred entry: 2.4.1.186)

The same reaction in each source database:
- ModelSEED rxn27511 (alpha-1,4-glucan-protein synthase (UDP-forming); 2.4.1.112-RXN.c): Protein + UDP-GLUCOSE = UDP + CPD-8540
